HSBP1: pathway-derived functional interactions
Reactome functional interaction network. Organism: Homo sapiens.

- HSBP1 inhibits (-) [inhibition, same complex, shared input] HSF1.
- HSBP1 inhibits (-) and is acted on by [activation, inhibition] RPA1, RPA2, RPA3.